Pathway figure: Visualization of major DiMIQ-induced alterations in metabolic pathway networks in the C
Paper: A Label-Free Cellular Proteomics Approach to Decipher the Antifungal Action of DiMIQ, a Potent Indolo[2,3-b]Quinoline Agent, against Candida albicans Biofilms. Robert Zarnowski, et al. Int J Mol Sci. 2021 Jan;22(1):108. PMC7795236, F7

Caption: Visualization of major DiMIQ-induced alterations in metabolic pathway networks in the C. albicans biofilm cellular proteome. Interactions between proteins were predicted using the Search Tool for the Retrieval of Interacting Genes/Proteins (STRING).
